RHEA:18497: L-ribulose-5-phosphate 3-epimerase

Enzyme classification: EC 5.1.3.22, L-ribulose-5-phosphate 3-epimerase
Equation: L-ribulose 5-phosphate = L-xylulose 5-phosphate
Left side:
- L-ribulose 5-phosphate [L-ribulose 5-phosphate(2−)]: CHEBI:58226; formula C5H9O8P, charge -2; SMILES O=C(CO)[C@@H](O)[C@@H](O)COP(=O)([O-])[O-]
Right side:
- L-xylulose 5-phosphate [L-xylulose 5-phosphate(2−)]: CHEBI:57829; formula C5H9O8P, charge -2; SMILES O=C(CO)[C@H](O)[C@@H](O)COP(=O)([O-])[O-]
Reaction SMILES (left to right): O=C(CO)[C@@H](O)[C@@H](O)COP(=O)([O-])[O-]>>O=C(CO)[C@H](O)[C@@H](O)COP(=O)([O-])[O-]
Status: approved, chemically balanced.
Gene Ontology function: GO:0034015 L-ribulose-5-phosphate 3-epimerase activity
Cross-references: EcoCyc LXULRU5P-RXN; MetaCyc LXULRU5P-RXN; KEGG R03244

Enzymes curated in Swiss-Prot (43 proteins, 42 organisms):
- Escherichia coli (strain 55989 / EAEC): ulaE, L-ribulose-5-phosphate 3-epimerase UlaE (B7LCQ7; by sequence model)
- Escherichia coli (strain ATCC 8739 / DSM 1576 / NBRC 3972 / NCIMB 8545 / WDCM 00012 / Crooks): ulaE, L-ribulose-5-phosphate 3-epimerase UlaE (B1IT09; by sequence model)
- Escherichia coli (strain K12 / DH10B): ulaE, L-ribulose-5-phosphate 3-epimerase UlaE (B1XDU8; by sequence model)
- Escherichia coli (strain K12 / MC4100 / BW2952): ulaE, L-ribulose-5-phosphate 3-epimerase UlaE (C4ZR74; by sequence model)
- Escherichia coli (strain K12): sgbU, Putative L-ribulose-5-phosphate 3-epimerase SgbU (P37679); ulaE, L-ribulose-5-phosphate 3-epimerase UlaE (P39305; by sequence model)
- Escherichia coli (strain SE11): ulaE, L-ribulose-5-phosphate 3-epimerase UlaE (B6I2A2; by sequence model)
- Escherichia coli (strain SMS-3-5 / SECEC): ulaE, L-ribulose-5-phosphate 3-epimerase UlaE (B1LQL7; by sequence model)
- Escherichia coli (strain UTI89 / UPEC): ulaE, L-ribulose-5-phosphate 3-epimerase UlaE (Q1R363; by sequence model)
- Escherichia coli O127:H6 (strain E2348/69 / EPEC): ulaE, L-ribulose-5-phosphate 3-epimerase UlaE (B7UQK6; by sequence model)
- Escherichia coli O139:H28 (strain E24377A / ETEC): ulaE, L-ribulose-5-phosphate 3-epimerase UlaE (A7ZV68; by sequence model)
- Escherichia coli O157:H7: ulaE, L-ribulose-5-phosphate 3-epimerase UlaE (Q8XDI5; by sequence model)
- Escherichia coli O157:H7 (strain EC4115 / EHEC): ulaE, L-ribulose-5-phosphate 3-epimerase UlaE (B5Z2K3; by sequence model)
- Escherichia coli O17:K52:H18 (strain UMN026 / ExPEC): ulaE, L-ribulose-5-phosphate 3-epimerase UlaE (B7NGD1; by sequence model)
- Escherichia coli O1:K1 / APEC: ulaE, L-ribulose-5-phosphate 3-epimerase UlaE (A1AJA2; by sequence model)
- Escherichia coli O45:K1 (strain S88 / ExPEC): ulaE, L-ribulose-5-phosphate 3-epimerase UlaE (B7MLK2; by sequence model)
- Escherichia coli O6:H1 (strain CFT073 / ATCC 700928 / UPEC): ulaE, L-ribulose-5-phosphate 3-epimerase UlaE (Q8FAI7; by sequence model)
- Escherichia coli O6:K15:H31 (strain 536 / UPEC): ulaE, L-ribulose-5-phosphate 3-epimerase UlaE (Q0T9J6; by sequence model)
- Escherichia coli O7:K1 (strain IAI39 / ExPEC): ulaE, L-ribulose-5-phosphate 3-epimerase UlaE (B7NTQ3; by sequence model)
- Escherichia coli O8 (strain IAI1): ulaE, L-ribulose-5-phosphate 3-epimerase UlaE (B7M9F9; by sequence model)
- Escherichia coli O9:H4 (strain HS): ulaE, L-ribulose-5-phosphate 3-epimerase UlaE (A8A7U3; by sequence model)
- Escherichia fergusonii (strain ATCC 35469 / DSM 13698 / CCUG 18766 / IAM 14443 / JCM 21226 / LMG 7866 / NBRC 102419 / NCTC 12128 / CDC 0568-73): ulaE, L-ribulose-5-phosphate 3-epimerase UlaE (B7LLX9; by sequence model)
- Haemophilus influenzae (strain ATCC 51907 / DSM 11121 / KW20 / Rd): sgbU, Putative L-ribulose-5-phosphate 3-epimerase SgbU (P44990)
- Mycoplasmoides pneumoniae (strain ATCC 29342 / M129 / Subtype 1) (Mycoplasma pneumoniae): ulaE, Probable L-ribulose-5-phosphate 3-epimerase UlaE (P75294)
- Salmonella agona (strain SL483): ulaE, L-ribulose-5-phosphate 3-epimerase UlaE (B5F3B3; by sequence model)
- Salmonella choleraesuis (strain SC-B67): ulaE, L-ribulose-5-phosphate 3-epimerase UlaE (Q57GJ5; by sequence model)
- Salmonella dublin (strain CT_02021853): ulaE, L-ribulose-5-phosphate 3-epimerase UlaE (B5FS98; by sequence model)
- Salmonella enteritidis PT4 (strain P125109): ulaE, L-ribulose-5-phosphate 3-epimerase UlaE (B5R0R4; by sequence model)
- Salmonella gallinarum (strain 287/91 / NCTC 13346): ulaE, L-ribulose-5-phosphate 3-epimerase UlaE (B5R9E4; by sequence model)
- Salmonella heidelberg (strain SL476): ulaE, L-ribulose-5-phosphate 3-epimerase UlaE (B4TFD1; by sequence model)
- Salmonella paratyphi A (strain AKU_12601): ulaE, L-ribulose-5-phosphate 3-epimerase UlaE (B5BKK5; by sequence model)
- Salmonella paratyphi A (strain ATCC 9150 / SARB42): ulaE, L-ribulose-5-phosphate 3-epimerase UlaE (Q5PJ62; by sequence model)
- Salmonella paratyphi B (strain ATCC BAA-1250 / SPB7): ulaE, L-ribulose-5-phosphate 3-epimerase UlaE (A9N513; by sequence model)
- Salmonella paratyphi C (strain RKS4594): ulaE, L-ribulose-5-phosphate 3-epimerase UlaE (C0Q6F4; by sequence model)
- Salmonella schwarzengrund (strain CVM19633): ulaE, L-ribulose-5-phosphate 3-epimerase UlaE (B4TT29; by sequence model)
- Salmonella typhi: ulaE, L-ribulose-5-phosphate 3-epimerase UlaE (Q8Z168; by sequence model)
- Salmonella typhimurium (strain LT2 / SGSC1412 / ATCC 700720): ulaE, L-ribulose-5-phosphate 3-epimerase UlaE (Q8ZK86; by sequence model)
- Shigella boydii serotype 18 (strain CDC 3083-94 / BS512): ulaE, L-ribulose-5-phosphate 3-epimerase UlaE (B2TY69; by sequence model)
- Shigella boydii serotype 4 (strain Sb227): ulaE, L-ribulose-5-phosphate 3-epimerase UlaE (Q31TC8; by sequence model)
- Shigella dysenteriae serotype 1 (strain Sd197): ulaE, Putative L-ribulose-5-phosphate 3-epimerase UlaE (P0C1B2; by sequence model)
- Shigella flexneri: ulaE, L-ribulose-5-phosphate 3-epimerase UlaE (Q83II8; by sequence model)
- Shigella flexneri serotype 5b (strain 8401): ulaE, L-ribulose-5-phosphate 3-epimerase UlaE (Q0SX88; by sequence model)
- Shigella sonnei (strain Ss046): ulaE, L-ribulose-5-phosphate 3-epimerase UlaE (Q3YUF1; by sequence model)

Literature: PMID:11741871
